# IL1RAPL1 mutation
KEGG variant 11141v1, Homo sapiens
Type: Loss of function
Gene: IL1RAPL1  interleukin 1 receptor accessory protein like 1

Variations:
- mutations; OmimVar: 300206

Networks:
- IgSF CAM signaling (nt06546)

Diseases:
- X-linked intellectual developmental disorder (H00480)

References:
- Piton A et al. Mutations in the calcium-related gene IL1RAPL1 are associated with autism. Hum Mol Genet 17:3965-74 (2008) PMID:18801879
